Published model iMO1056: Vitamin B12 metabolism
Organism: Pseudomonas aeruginosa PAO1
1 reaction and 2 genes.
The model file names no subsystems; reactions are grouped by the subsystem or pathway that their identifiers have in BiGG, VMH, KEGG or MetaCyc, so a group may be only a fragment of its pathway.

reaction | equation | compartment | EC | gene rule | PMID
adenosylcobinamide-phosphate synthase | 1-Aminopropan-2-ol + adenosyl-cobyric acid <-> Adenosyl cobinamide + H2O | cytosol | - | cobC or cobD | -

Genes: cobC, cobD